Equation: L-rhamnonate = 2-dehydro-3-deoxy-L-rhamnonate + H2O
Left side:
- L-rhamnonate: CHEBI:58118; formula C6H11O6, charge -1; SMILES C[C@H](O)[C@H](O)[C@@H](O)[C@@H](O)C(=O)[O-]
Right side:
- 2-dehydro-3-deoxy-L-rhamnonate: CHEBI:58371; formula C6H9O5, charge -1; SMILES C[C@H](O)[C@H](O)CC(=O)C(=O)[O-]
- H2O [water]: CHEBI:15377; formula H2O, charge 0; SMILES O
Reaction SMILES (left to right): C[C@H](O)[C@H](O)[C@@H](O)[C@@H](O)C(=O)[O-]>>C[C@H](O)[C@H](O)CC(=O)C(=O)[O-].[H]O[H]
Status: approved, chemically balanced.

Enzymes curated in Swiss-Prot (48 proteins, 48 organisms):
- Escherichia coli (strain K12): rhmD (P77215; experimental; PMID:18754693)
- Polaromonas sp. (strain JS666 / ATCC BAA-500): rhmD (Q12DF1; experimental; PMID:18754693)
- Sphingomonas sp. (strain SKA58): rhmD (Q1NEI8; physiological direction left-to-right; experimental; PMID:19187228)
- Azorhizobium caulinodans (strain ATCC 43989 / DSM 5975 / JCM 20966 / LMG 6465 / NBRC 14845 / NCIMB 13405 / ORS 571): rhmD (A8I5F1; by sequence model)
- Burkholderia ambifaria (strain ATCC BAA-244 / DSM 16087 / CCUG 44356 / LMG 19182 / AMMD) (Burkholderia cepacia (strain AMMD)): rhmD (Q0BA70; by sequence model)
- Burkholderia ambifaria (strain MC40-6): rhmD (B1YMY4; by sequence model)
- Burkholderia cenocepacia (strain HI2424): rhmD (A0KDV2; by sequence model)
- Burkholderia orbicola (strain AU 1054): rhmD (Q1BGJ0; by sequence model)
- Burkholderia orbicola (strain MC0-3): rhmD (B1KAV6; by sequence model)
- Caldivirga maquilingensis (strain ATCC 700844 / DSM 13496 / JCM 10307 / IC-167): rhmD (A8MA91; by sequence model)
- Delftia acidovorans (strain DSM 14801 / SPH-1): rhmD (A9BQY2; by sequence model)
- Escherichia coli (strain ATCC 8739 / DSM 1576 / NBRC 3972 / NCIMB 8545 / WDCM 00012 / Crooks): rhmD (B1IXU0; by sequence model)
- Escherichia coli (strain K12 / DH10B): rhmD (B1X8W0; by sequence model)
- Escherichia coli (strain K12 / MC4100 / BW2952): rhmD (C4ZU89; by sequence model)
- Escherichia coli (strain SMS-3-5 / SECEC): rhmD (B1LLK1; by sequence model)
- Escherichia coli (strain UTI89 / UPEC): rhmD (Q1R9G8; by sequence model)
- Escherichia coli O127:H6 (strain E2348/69 / EPEC): rhmD (B7UFQ9; by sequence model)
- Escherichia coli O157:H7: rhmD (Q8XE07; by sequence model)
- Escherichia coli O1:K1 / APEC: rhmD (A1AD99; by sequence model)
- Escherichia coli O45:K1 (strain S88 / ExPEC): rhmD (B7MG14; by sequence model)
- Escherichia coli O6:H1 (strain CFT073 / ATCC 700928 / UPEC): rhmD (Q8FFM8; by sequence model)
- Escherichia coli O6:K15:H31 (strain 536 / UPEC): rhmD (Q0TFJ5; by sequence model)
- Escherichia coli O81 (strain ED1a): rhmD (B7MXS8; by sequence model)
- Escherichia coli O9:H4 (strain HS): rhmD (A8A2B3; by sequence model)
- Klebsiella pneumoniae subsp. pneumoniae (strain ATCC 700721 / MGH 78578): rhmD (A6TBU8; by sequence model)
- Klebsiella variicola (strain 342) (Klebsiella pneumoniae): rhmD (B5XNY1; by sequence model)
- Paraburkholderia phymatum (strain DSM 17167 / CIP 108236 / LMG 21445 / STM815) (Burkholderia phymatum): rhmD (B2JLI8; by sequence model)
- Paraburkholderia phytofirmans (strain DSM 17436 / LMG 22146 / PsJN) (Burkholderia phytofirmans): rhmD (B2TFM7; by sequence model)
- Paraburkholderia xenovorans (strain LB400): rhmD (Q13LW5; by sequence model)
- Saccharopolyspora erythraea (strain ATCC 11635 / DSM 40517 / JCM 4748 / NBRC 13426 / NCIMB 8594 / NRRL 2338): rhmD (A4FLW9; by sequence model)
- Salmonella agona (strain SL483): rhmD (B5EZH0; by sequence model)
- Salmonella choleraesuis (strain SC-B67): rhmD (Q57M62; by sequence model)
- Salmonella dublin (strain CT_02021853): rhmD (B5FNT1; by sequence model)
- Salmonella enteritidis PT4 (strain P125109): rhmD (B5R264; by sequence model)
- Salmonella gallinarum (strain 287/91 / NCTC 13346): rhmD (B5RCB6; by sequence model)
- Salmonella heidelberg (strain SL476): rhmD (B4TBF8; by sequence model)
- Salmonella newport (strain SL254): rhmD (B4SYW3; by sequence model)
- Salmonella paratyphi A (strain AKU_12601): rhmD (B5BCQ4; by sequence model)
- Salmonella paratyphi A (strain ATCC 9150 / SARB42): rhmD (Q5PIM9; by sequence model)
- Salmonella paratyphi B (strain ATCC BAA-1250 / SPB7): rhmD (A9N5C2; by sequence model)
- Salmonella paratyphi C (strain RKS4594): rhmD (C0Q077; by sequence model)
- Salmonella schwarzengrund (strain CVM19633): rhmD (B4TPH4; by sequence model)
- Salmonella typhi: rhmD (Q8Z548; by sequence model)
- Salmonella typhimurium (strain LT2 / SGSC1412 / ATCC 700720): rhmD (Q8ZNF9)
- Shigella boydii serotype 4 (strain Sb227): rhmD (Q31Z80; by sequence model)
- Shigella sonnei (strain Ss046): rhmD (Q3YZV9; by sequence model)
- Tolumonas auensis (strain DSM 9187 / NBRC 110442 / TA 4): rhmD (C4LDK0; by sequence model)
- Verminephrobacter eiseniae (strain EF01-2): rhmD (A1WFL2; by sequence model)

Literature: PMID:18754693, PMID:24382357

Enzyme classification: EC 4.2.1.90, L-rhamnonate dehydratase
Gene Ontology function: GO:0050032 L-rhamnonate dehydratase activity
Cross-references: EcoCyc L-RHAMNONATE-DEHYDRATASE-RXN; MetaCyc L-RHAMNONATE-DEHYDRATASE-RXN; KEGG R03774
Comment: Published in: "Oxidative pathway for L-rhamnose degradation in Pallularia pullulans." Rigo, L.U., Maréchal, L.R., Vieira, M.M. and Veiga, L.A. Can. J. Microbiol. 31 (1985) 817–822.
Rhea entry RHEA:23080.
